MNXR137417: chitin synthase

Reaction: Chitin(n-1) (MNXM10923) + UDP-N-acetyl-alpha-D-galactosamine (MNXM1100890) = UDP (MNXM1102128) + Chitin (MNXM46301)
Not balanced or not checked.

The same reaction in each source database:
- ModelSEED rxn13242 (chitin synthase; CHTNS): UDP-N-acetyl-D-galactosamine + Chitin(n-1) = UDP + Chitin
